EC 2.7.1.192: protein-N(pi)-phosphohistidine--N-acetylmuramate phosphotransferase

Reaction catalysed:
- N-acetyl-beta-D-muramate(out) + N(pros)-phospho-L-histidyl-[protein] = N-acetyl-beta-D-muramate 6-phosphate(in) + L-histidyl-[protein]
Other names: N-acetylmuramic acid PTS permease
Comments:
- This enzyme is a component (known as enzyme II) of a phosphoenolpyruvate (PEP)-dependent, sugar transporting phosphotransferase system (PTS).
- The system, which is found only in prokaryotes, simultaneously transports its substrate from the periplasm or extracellular space into the cytoplasm and phosphorylates it.
- The phosphate donor, which is shared among the different systems, is a phospho-carrier protein of low molecular mass that has been phosphorylated by EC 2.7.3.9.
- Enzyme II, on the other hand, is specific for a particular substrate, although in some cases alternative substrates can be transported with lower efficiency.
- The reaction involves a successive transfer of the phosphate group to several amino acids within the enzyme before the final transfer to the substrate.
- Formerly EC 2.7.1.69.
Class: Transferases (EC 2.-.-.-) > Transferring phosphorus-containing groups (EC 2.7.-.-) > Phosphotransferases with an alcohol group as acceptor (EC 2.7.1.-)
Rhea reactions: N-acetyl-beta-D-muramate(out) + N(pros)-phospho-L-histidyl-[protein] = N-acetyl-beta-D-muramate 6-phosphate(in) + L-histidyl-[protein] (RHEA:33399)

Swiss-Prot proteins (14 in 14 organisms):
- Aliivibrio fischeri (strain ATCC 700601 / ES114) (Vibrio fischeri): murP (Q5E5T6)
- Escherichia coli (strain K12): murP (P77272)
- Escherichia coli (strain UTI89 / UPEC): murP (Q1R8U3)
- Escherichia coli O157:H7: murP (Q8XBJ1)
- Escherichia coli O6:H1 (strain CFT073 / ATCC 700928 / UPEC): murP (Q8FFA9)
- Pasteurella multocida (strain Pm70): murP (Q9CKN5)
- Photorhabdus laumondii subsp. laumondii (strain DSM 15139 / CIP 105565 / TT01) (Photorhabdus luminescens subsp. laumondii): murP (Q7N9D9)
- Shigella boydii serotype 4 (strain Sb227): murP (Q31Y50)
- Shigella dysenteriae serotype 1 (strain Sd197): murP (Q32DC5)
- Shigella flexneri: murP (Q83QN3)
- Vibrio cholerae serotype O1 (strain ATCC 39315 / El Tor Inaba N16961): murP (Q9KVD9)
- Vibrio parahaemolyticus serotype O3:K6 (strain RIMD 2210633): murP (Q87FD5)
- Vibrio vulnificus (strain CMCP6): murP (Q8D4Z3)
- Vibrio vulnificus (strain YJ016): murP (Q7MBS2)
